RbsR regulon
Photobacterium profundum SS9, RegPrecise 3

Biological process: Ribose utilization
Effector: Ribose
Regulator family: LacI
Regulator locus tag: PBPRB1561
Regulog: RbsR - Vibrionales
Regulator type: Transcription factor
Regulation mode: repressor
Size: 6 genes in 1 operons
Method: comparative genomics reconstruction; positions are relative to the first gene's start codon

Regulated operons:
Operon rbsD-rbsA-rbsC-rbsB-rbsK-rbsR
  Site: CCATCGAAACGTTTGCGTAA at -118 (score 5.7)
  rbsD (PBPRB1556): D-ribose pyranase (D-ribose mutarotase) (EC 5.5.1.n1)
  rbsA (PBPRB1557): Ribose ABC transport system, ATP-binding protein RbsA (TC 3.A.1.2.1)
  rbsC (PBPRB1558): Ribose ABC transport system, permease protein RbsC (TC 3.A.1.2.1)
  rbsB (PBPRB1559): Ribose ABC transport system, periplasmic ribose-binding protein RbsB (TC 3.A.1.2.1)
  rbsK (PBPRB1560): Ribokinase (EC 2.7.1.15)
  rbsR (PBPRB1561): Transcriptional repressor of ribose utilization, LacI family
